One subsystem of Thomas2014 - The effect of aspirin resistance on platelet metabolism (constraint-based modelling) (BioModels MODEL1401290000), a genome-scale metabolic model of an unnamed organism: 14 reactions and 19 genes.

reaction | equation | compartment | EC | gene rule | PMID
2-oxoadipate shuttle (cytosol/mitochondria) | 2-Oxoadipate cytosol [cytosol] + 2-Oxoglutarate mitochondria [mitochondrion] <=> 2-Oxoglutarate cytosol [cytosol] + 2-Oxoadipate mitochondria [mitochondrion] | several | - | 89874 | -
acetyl-CoA C-acetyltransferase | 2 Acetyl-CoA cytosol <=> Acetoacetyl-CoA cytosol + Coenzyme A cytosol | cytosol | 2.3.1.9 | 39 | -
acetyl-CoA C-acetyltransferase, mitochondrial | 2 Acetyl-CoA mitochondria <=> Coenzyme A mitochondria + Acetoacetyl-CoA mitochondria | mitochondrion | - | 3032 and 3030 and 38 | -
3-hydroxyacyl-CoA dehydrogenase (acetoacetyl-CoA) (mitochondria) | H+ mitochondria + Acetoacetyl-CoA mitochondria + Nicotinamide adenine dinucleotide - reduced mitochondria <=> Nicotinamide adenine dinucleotide mitochondria + (S)-3-Hydroxybutanoyl-CoA mitochondria | mitochondrion | 1.1.1.35 | 3032 and 3033 and 3028 and 3030 | -
3-hydroxyacyl-CoA dehydratase (3-hydroxybutanoyl-CoA) (mitochondria) | (S)-3-Hydroxybutanoyl-CoA mitochondria <=> Crotonoyl-CoA mitochondria + H2O mitochondria | mitochondrion | 4.2.1.150, 4.2.1.17, 4.2.1.55 | 3032 and 1892 and 549 and 3030 | -
glutaryl-CoA dehydrogenase (mitochondria) | H+ mitochondria + Flavin adenine dinucleotide oxidized mitochondria + Glutaryl-CoA mitochondria => Crotonoyl-CoA mitochondria + Flavin adenine dinucleotide reduced mitochondria + CO2 mitochondria | mitochondrion | 1.3.8.6, 1.3.99.7 | 2639 | -
L-Tryptophan,tetrahydrobiopterin:oxygen oxidoreductase (5-hydroxylating) | Tetrahydrobiopterin cytosol + L-Tryptophan cytosol + O2 cytosol => Tetrahydrobiopterin-4a-carbinolamine cytosol + 5-Hydroxy-L-tryptophan cytosol | cytosol | - | 121278 or 7166 | -
5-Hydroxy-L-tryptophan decarboxy-lyase | 5-Hydroxy-L-tryptophan cytosol + H+ cytosol => Serotonin cytosol + CO2 cytosol | cytosol | 4.1.1.28 | 1644 | -
5-Hydroxytryptamine:oxygen oxidoreductase(deaminating)(flavin-containing) | Serotonin cytosol + O2 cytosol + H2O cytosol => Hydrogen peroxide cytosol + Ammonium cytosol + 5-Hydroxyindoleacetaldehyde cytosol | cytosol | 1.4.3.21, 1.4.3.22, 1.4.3.4 | 4128 or 4129 | -
5-Hydroxyindoleacetaldehyde:NAD+ oxidoreductase | Nicotinamide adenine dinucleotide cytosol + 5-Hydroxyindoleacetaldehyde cytosol + H2O cytosol => 2 H+ cytosol + 5-Hydroxyindoleacetate cytosol + Nicotinamide adenine dinucleotide - reduced cytosol | cytosol | 1.2.1.3 | 224 or 216 or 223 | -
S-Adenosyl-L-methionine:N-acetylserotonin O-methyltransferase | S-Adenosyl-L-methionine cytosol + 5-Hydroxyindoleacetate cytosol => S-Adenosyl-L-homocysteine cytosol + H+ cytosol + 5-Methoxyindoleacetate cytosol | cytosol | 2.1.1.4 | 438 | -
L-Tryptophan decarboxy-lyase | L-Tryptophan cytosol + H+ cytosol => CO2 cytosol + Tryptamine cytosol | cytosol | 4.1.1.28 | 1644 | -
Tryptamine:oxygen oxidoreductase(deaminating)(flavin-containing) | O2 cytosol + H2O cytosol + Tryptamine cytosol => Hydrogen peroxide cytosol + Indole-3-acetaldehyde cytosol + Ammonium cytosol | cytosol | 1.4.3.21, 1.4.3.22, 1.4.3.4 | 4128 or 4129 | -
aldehyde dehydrogenase (indole-3-acetaldehyde, NAD) | Indole-3-acetaldehyde cytosol + Nicotinamide adenine dinucleotide cytosol + H2O cytosol => 2 H+ cytosol + Indole-3-acetate cytosol + Nicotinamide adenine dinucleotide - reduced cytosol | cytosol | 1.2.1.3 | 216 or 224 or 223 | -

Genes: 89874, 1644, 224, 216, 223, 4128, 4129, 39, 3032, 3030, 38, 438, 1892, 549, 2639, 3033, 3028, 121278, 7166

Subsystem: Tryptophan metabolism